Organism: Homo sapiens

Regulation collected from pathway and interaction resources:
- ATM (Serine-protein kinase ATM) acts on [this gene product] [SPIKE; PMID 17525332]
- Binding partners, no direction known: APP [HINT, IntAct; PMID 21832049, 26496610, 35914814, 31413325]; CCDC85B [HPRD, SPIKE; PMID 16189514]; NINL [HPRD, SPIKE; PMID 16189514]

Intercellular roles and location: ecm, intracellular

Target: ZFC3H1
Identifier: O60293
Protein name: Zinc finger C3H1 domain-containing protein